OR4D10 (Homo sapiens): relations recorded in Comparative Toxicogenomics Database
Pathway Commons computed the links between genes from records about chemicals. Many just mean that two genes share a chemical or a treatment in the cited papers.

OR4D10 is affected by CGP 52608 [PMID 28238834]; tebuconazole [PMID 30458266].
OR4D10 is in a complex with RORA.